Paper: PMC9410182
Pathway figure: Unusual Secondary Metabolites from the Mangrove Ecosystems: Structures, Bioactivities, Chemical, and Bio-Syntheses
